A drug

[Properties]
  Formula: C29H24N4O8
  Exact mass: 556.1594
  Mol weight: 556.52

[Efficacy]
  Antihyperlipidemic

[Class]
  Hypolipidemic agent
  DG01946  Hypolipidemic agent

This drug is Niceritrol (JP18/INN).
KEGG drug D01754
Also called: Perycit (TN)

[Classification]
  Anatomical Therapeutic Chemical (ATC) classification > C CARDIOVASCULAR SYSTEM > C10 LIPID MODIFYING AGENTS > C10A LIPID MODIFYING AGENTS, PLAIN > C10AD Nicotinic acid and derivatives > C10AD01 Niceritrol
  Drug groups > Hypolipidemic agent > DG01946  Hypolipidemic agent
  Drugs listed in the Japanese Pharmacopoeia > Chemicals

[Comment]
  Nicotinic acid derivative
  ATC code: C10AD01

[Cross-references]
  CAS: 5868-05-3
  PubChem: 7848817
  LigandBox: D01754
  NIKKAJI: J3.417G
